1,2-(9Z,12Z,15Z-octadecatrienoyl)-sn-glycero-3-phospho-(1'-myo-inositol) (cpd25181) in ModelSEED biochemistry

formula C45H74O13P, charge -1, mass 854.0; SMILES CC/C=C\C/C=C\C/C=C\CCCCCCCC(=O)OC[C@H](COP(=O)([O-])O[C@@H]1[C@H](O)[C@H](O)[C@@H](O)[C@H](O)[C@H]1O)OC(=O)CCCCCCC/C=C\C/C=C\C/C=C\CC; InChIKey JZZCDELPKAXQMT-SVVSVYSXSA-M

Synonyms: 1-18:3-2-18:3-phosphatidylinositol; 18:3-18:3-PI

MetaCyc CPD-8331

Formed in:
- H2O [inside] + ATP [inside] + 1,2-(9Z,12Z,15Z-octadecatrienoyl)-sn-glycero-3-phospho-(1'-myo-inositol) [inside] => ADP [inside] + Phosphate [inside] + H+ [inside] + 1,2-(9Z,12Z,15Z-octadecatrienoyl)-sn-glycero-3-phospho-(1'-myo-inositol) [outside] (rxn18268, EC 3.6.3.1)